Curated chemical-gene interactions, Comparative Toxicogenomics Database
Organism: Salmo salar

Effects on cell and tissue processes:
- [Dichlorodiphenyl Dichloroethylene affects regulation of nucleotide metabolic process] which results in decreased abundance of the compound, in Hepatocytes, Cells, Cultured (PMID 29148584)

Compound: Uracil (MeSH D014498)
